MNXR134100: beta-lactamase

Reaction: Ticaracillin + H2O = Substituted beta-amino acid
Not balanced or not checked.
EC numbers: 3.5.2.6 (beta-lactamase)

The same reaction in each source database:
- SABIO-RK 9900: H2O + Ticaracillin = Substituted beta-amino acid
